Target: C1orf105
Organism: Homo sapiens
Identifier: O95561
Protein name: Uncharacterized protein C1orf105

Regulation collected from pathway and interaction resources:
1. AR (Androgen receptor) regulates transcription of C1orf105 [HTRIdb; PMID 20610535]

Intercellular roles and location: intracellular